E3 ubiquitin ligase: FBXL2 (F-box and leucine rich repeat protein 2)
Species: Homo sapiens
Database: UbiBrowser, known E3 ligase substrates
Description: E3 family: F-box

Substrates (9):
- APP (amyloid beta precursor protein): FBL2 regulates amyloid precursor protein (APP) metabolism by promoting ubiquitination-dependent APP degradation and inhibition of APP endocytosis.; PMID 22399757
- AURKB (aurora kinase B): PMID 23370391
- CCND2 (cyclin D2): F-box protein FBXL2 targets cyclin D2 for ubiquitination and degradation to inhibit leukemic cell proliferation.; PMID 22323446
- CCND3 (cyclin D3): PMID 22024926
- FOXM1 (forkhead box M1): We found that FBXL2 ubiquitinated FOXM1, and the interaction with FBXL2 and ubiquitination of FOXM1 were reduced by TMG in NUGC-3 cells; PMID 31679690
- ITPR3 (inositol 1,4,5-trisphosphate receptor type 3): FBXL2 targets IP3R3 for ubiquitin-mediated degradation to limit Ca2+ flux to mitochondria and, consequently, apoptosis; PMID 30355490
- NLRP3 (NLR family pyrin domain containing 3): FBXL2 recognizes Trp-73 within NALP3 for interaction and targets Lys-689 within NALP3 for ubiquitin ligation and degradation; PMID 26037928
- PCYT1A (phosphate cytidylyltransferase 1A, choline): PMID 22199232
- PIK3R2 (phosphoinositide-3-kinase regulatory subunit 2): PMID 23604317
